Possible Homo sapiens genes, matched automatically to the figure's text: FBP1, TAL1, PCK1, IDH1, IDH2, MDH1, MAL

Caption: Physiological tolerance mechanisms, metabolic pathways, and transporter diversity involved in D-xylose utilization by yeasts. A Tolerance to environmental and process-related stresses: autochthonous yeasts, such as Candida subhashii, exhibit tolerance to industrial stresses associated with lignocellulosic hydrolysates, including inhibitors (acetic acid, furfural, and phenolic compounds). Defense systems involve the upregulation of transcription factors (Ace2p, Sfp1p) and antioxidant responses (increased CTT1 and CTA1; decreased HSR12) triggered by xylitol production. Adaptive responses include thermotolerance (37 °C), resistance to low pH, and metabolic versatility under oxygen-limited conditions (OTR control) and mixed sugar streams (glucose, xylose, and cellobiose). B Central metabolic pathway for d-xylose and glucose fermentation: integration of xylose and glucose assimilation. Xylose enters via specific transporters and is processed through the oxidoreductive pathway (Xyl1, Xyl2) or isomerase route (XylA) to xylulose, which is phosphorylated (Xks1) to enter the pentose phosphate pathway (PPP). These pathways connect to glycolysis, the TCA cycle, and ethanol formation. C Native yeasts as sources of efficient pentose transporters: yeasts from diverse environments (forest floor, compost, bovine feces) provide a library of transporters (MFS, Hxt, Hgt, SUT1, XUT3-E538K, CS4130) with improved xylose affinity and reduced glucose inhibition, serving as essential modules for metabolic engineering. Sugar metabolism abbreviations: G-6-P, glucose-6-phosphate; Gn-6-P, glucono-1,5-lactone-6-phosphate; 6-P-G, 6-phosphogluconate; Ru-5-P, ribulose-5-phosphate; Ri-5-P, ribose-5-phosphate; X-5-P, xylulose-5-phosphate; F-6-P, fructose-6-phosphate; F-1,6-BP, fructose-1,6-bisphosphate; Ga-3-P, glyceraldehyde-3-phosphate; DHAP, dihydroxyacetone phosphate; PEP, phosphoenolpyruvate; PYR, pyruvate; Oaa, oxaloacetate; α-KG, alpha-ketoglutarate; Suc, succinate; Fum, fumarate; Mal, malate; Glo, glyoxylate. Enzyme abbreviations: HXK1,2, hexokinase; PGI1, phosphoglucose isomerase; PFK1, phosphofructokinase; FBP1, fructose-1,6-bisphosphatase; FBA1, fructose-bisphosphate aldolase; TPI1, triose-phosphate isomerase; ZWF1, glucose-6-phosphate dehydrogenase; GND, 6-phosphogluconate dehydrogenase; RKI1, ribose-5-phosphate isomerase; TKL1,2, transketolase; TAL1, transaldolase; Xyl1, xylose reductase; Xyl2, xylitol dehydrogenase; XylA, xylose isomerase; Xks1, xylulokinase; PYK1, pyruvate kinase; PCK1, phosphoenolpyruvate carboxykinase; PYC1, pyruvate carboxylase; PDA1/PDB1, pyruvate dehydrogenase complex; PDC1, pyruvate decarboxylase; ALD4, aldehyde dehydrogenase; ADH1, alcohol dehydrogenase; CIT1,2, citrate synthase; ACO1, aconitase; IDH1,2, isocitrate dehydrogenase; KGD1,2, alpha-ketoglutarate dehydrogenase; SDH1,2,4, succinate dehydrogenase; FUM1, fumarase; MDH1, malate dehydrogenase; ICL1, isocitrate lyase; MLS1, malate synthase. General abbreviations: OTR, oxygen transfer rate; PPP, pentose phosphate pathway; TCA, tricarboxylic acid cycle
Paper: Biotechnological applications of D-xylose-fermenting autochthonous yeasts in lignocellulosic biorefineries. Demitreo Duarte Machado, et al. Biotechnol Biofuels Bioprod. 2026;19(NA). PMC13270690, F2
Pathway figure: Physiological tolerance mechanisms, metabolic pathways, and transporter diversity involved in D-xylose utilization by yeasts
